Pathway figure: Proposed model for DEP-induced expression of IL-8, COX-2 and CYP1A1, based on the presented findings
Paper: Diesel exhaust particles induce CYP1A1 and pro-inflammatory responses via differential pathways in human bronchial epithelial cells. Annike I Totlandsdal, et al. Part Fibre Toxicol. 2010;7:41-41. PMC3012014, F9

Caption: Proposed model for DEP-induced expression of IL-8, COX-2 and CYP1A1, based on the presented findings. DEP-induced mRNA expression of CYP1A1 in BEAS-2B cells occurs at much lower DEP-concentrations than the concentrations necessary to induce mRNA expression of IL-8 and COX-2. Activation of AhR and expression of CYP1A1 mRNA seem essential in facilitating the DEP-induced expression of IL-8 and COX-2 mRNA via a permissive pathway (required, but not decisive for the strength of the response), not involving p38 and NF-κB/p-65. However, the p38 and p65 pathways seem crucial in DEP-induced expression of COX-2 and IL-8 mRNA, via a major pathway.
